Xanthine oxidoreductase and cardiovascular disease: molecular mechanisms and pathophysiological implications
Xanthine oxidoreductase and cardiovascular disease: molecular mechanisms and pathophysiological implications. Cristine E Berry, et al. J Physiol. 2004 Mar 16;555(Pt 3):589-606. PMC1664875, F2

Reprinted from with permission of Pearson Education Inc.

Automatic matches of the figure's words to Homo sapiens gene names (unchecked): NT5C2, BRAP, MFAP1
